A KEGG ortholog group

Pathways:
- Virion - Herpesvirus (map03266)

Functional classification:
- KEGG Orthology (KO) > Brite Hierarchies > Viral protein families > Viral proteins
- Viral proteins > dsDNA viruses > Human herpes simplex virus 1/2
- Virus entry [br03220.html] > Viral entry protein - human receptor protein interactions

Name of this ortholog: Herpesviridae envelope glycoprotein E
KEGG ortholog K24958
Symbol: gE, US8

References:
- Davison AJ. DNA sequence of the US component of the varicella-zoster virus genome. EMBO J 2:2203-9 (1983) PMID:6321154
- Li Q et al. The amino terminus of varicella-zoster virus (VZV) glycoprotein E is required for binding to insulin-degrading enzyme, a VZV receptor. J Virol 81:8525-32 (2007) doi:10.1128/JVI.00286-07
